Reactions of EC class 5.5.1 outside named pathways (BKMS-react)

1. Tetrahydroxypteridine = xanthine-8-carboxylate
   enzyme: Tetrahydroxypteridine cycloisomerase (EC 5.5.1.3)
   note: multi-step reaction; natural substrates, multi-step reaction
   ids: KEGG R04154; MetaCyc TETRAHYDROXYPTERIDINE-CYCLOISOMERASE-RXN; BRENDA BR261
2. A chalcone = a flavanone
   enzyme: chalcone isomerase (EC 5.5.1.6)
   note: Chalcone is 2'-hydroxylated (see [CPD:C09321], R02898)   general reaction (see R02446, R06556, R07990 and R07995); natural substrates
   ids: KEGG R07344; MetaCyc CHALCONE-ISOMERASE-RXN; BRENDA BR264,BS1263
3. carotenoid psi-end group = carotenoid epsilon-end group
   enzyme: lycopene epsilon-cyclase (EC 5.5.1.18)
   note: natural substrates
   ids: MetaCyc RXN-12495; BRENDA BR49788
4. carotenoid psi-end group = carotenoid beta-end group
   enzyme: lycopene beta-cyclase (EC 5.5.1.19)
   note: natural substrates
   ids: MetaCyc RXN-12496; BRENDA BR49789
5. prosolanapyrone III = (-)-solanapyrone A
   enzyme: prosolanapyrone-III cycloisomerase (EC 5.5.1.20)
   note: natural substrates
   ids: MetaCyc RXN-12675; BRENDA BR49960
6. geranylgeranyl diphosphate = (+)-kolavenyl diphosphate
   enzyme: (+)-kolavenyl diphosphate synthase (EC 5.5.1.29)
   note: natural substrates
   ids: MetaCyc RXN-18977; BRENDA BR52192
7. geranylgeranyl diphosphate = (-)-kolavenyl diphosphate
   enzyme: (-)-kolavenyl diphosphate synthase (EC 5.5.1.28); clerodienyl diphosphate synthase (EC 5.5.1.B7)
   note: natural substrates
   ids: MetaCyc RXN-18893; BRENDA BR52193
8. geranylgeranyl diphosphate = (13E)-labda-7,13-dien-15-yl diphosphate
   enzyme: labda-7,13-dienyl diphosphate synthase (EC 5.5.1.30)
   note: natural substrates
   ids: MetaCyc RXN-14242; BRENDA BR52230
9. 2-Chloro-cis,cis-muconate = 4-Carboxymethyl-2-chloro-but-2-en-4-olide
   enzyme: Chloromuconate cycloisomerase (EC 5.5.1.7)
   note: The conversion of |FRAME: 2-CL-MUCONATE| to |FRAME: CPD-10639| was demonstrated using purified chloromuconate cycloisomerase enzymes |CITS: [7751312]|. However, it is assumed that the later is not the product of the enzyme in vivo. Rather, any |FRAME: CPD-10639| should be converted back to |FRAME: 2-CL-MUCONATE|, and then converted by the same enzyme to |FRAME: CPD-10638|, which is substrate for chloride elimination, still catalyzed by the same enzyme. The final product, |FRAME: CPD-10608|, is degraded further by a hydrolase.; natural substrates
   ids: MetaCyc RXN-9861; BRENDA BS1270
10. 2-chloro-4-methyl-cis,cis-muconate = 2-chloro-4-methyl-muconolactone
   enzyme: dichloromuconate cycloisomerase (EC 5.5.1.11); Chloromuconate cycloisomerase (EC 5.5.1.7)
   note: natural substrates
   ids: MetaCyc RXN-9898; BRENDA BS363610
11. cis,cis-Muconate = 5-Oxo-2,5-dihydrofuran-2-acetate
   enzyme: Muconate cycloisomerase (EC 5.5.1.1); Carboxy-cis,cis-muconate cyclase (EC 5.5.1.5)
   note: natural substrates
   ids: KEGG R03959; SABIO-RK 3697; BRENDA BS1262
12. 2'-hydroxychalcone = 2-phenyl-chroman-4-one
   enzyme: chalcone isomerase (EC 5.5.1.6)
   note: general reaction (see R02446, R06556, R07990 and R07995); natural substrates
   ids: KEGG R02898; BRENDA BS378881
13. lycopene = beta-carotene
   enzyme: lycopene beta-cyclase (EC 5.5.1.19)
   note: multi-step reaction (see R03824+R05341); natural substrates, multi-step reaction
   ids: KEGG R03823; BRENDA BS415669
14. all-trans-Neurosporene <=> alpha-Zeacarotene
   enzyme: lycopene epsilon-cyclase (EC 5.5.1.18)
   note: lycopene epsilon cyclase; natural substrates
   ids: KEGG R06960; MetaCyc RXN-8040
15. trans,trans-Farnesyl diphosphate <=> Nerolidyl diphosphate
   enzyme:  (EC 5.5.1)
   note: natural substrates
   ids: KEGG R02310
16. 3-Chloro-cis,cis-muconate <=> cis-4-Carboxymethylenebut-2-en-4-olide + Hydrochloric acid
   enzyme: Chloromuconate cycloisomerase (EC 5.5.1.7)
   note: possibly two-step reaction (see R04259+R04500); natural substrates
   ids: KEGG R05391
17. H+ + 3-methyl-cis-dienelactone + chloride = 5-chloro-3-methyl-cis-dienelactone
   enzyme:  (EC 5.5.1)
   note: natural substrates
   ids: MetaCyc RXN-10088
18. 2,5-dichloro-4-methyl-muconolactone = 2,5-dichloro-3-methyl-muconate + H+
   enzyme: Chloromuconate cycloisomerase (EC 5.5.1.7)
   note: natural substrates
   ids: MetaCyc RXN-10109
19. H+ + cis-dienelactone + fluoride = (+)-5-fluoromuconolactone
   enzyme:  (EC 5.5.1)
   note: natural substrates
   ids: MetaCyc RXN-10124
20. flavuxanthin = sarprenoxanthin
   enzyme:  (EC 5.5.1)
   note: natural substrates
   ids: MetaCyc RXN-19177
21. (R)-8-oxocitronellyl enol = (-)-cis,trans-nepetalactol
   enzyme:  (EC 5.5.1)
   note: natural substrates
   ids: MetaCyc RXN-20750
22. 5-chloro-3-methyl-cis-dienelactone = 2-chloro-4-methyl-cis,cis-muconate + H+
   enzyme: Chloromuconate cycloisomerase (EC 5.5.1.7)
   note: natural substrates
   ids: MetaCyc RXN-9899
23. beta-D-glucose 6-phosphate = 1D-myo-inositol 3-monophosphate
   enzyme: inositol-3-phosphate synthase (EC 5.5.1.4)
   note: natural substrates
   ids: MetaCyc RXN66-579
24. 2,4-dichloro-cis,cis-muconate = 4-carboxymethylene-3-chlorobut-2-en-4-olide + HCl
   enzyme: dichloromuconate cycloisomerase (EC 5.5.1.11)
   note: natural substrates
   ids: BRENDA BS363603
25. lycopene = epsilon-carotene
   enzyme: lycopene epsilon-cyclase (EC 5.5.1.18)
   note: natural substrates
   ids: BRENDA BS415671
26. geranylgeranyl diphosphate = (-)-kolavenol
   enzyme: clerodienyl diphosphate synthase (EC 5.5.1.B7)
   note: natural substrates
   ids: BRENDA BR52110
27. geranylgeranyl diphosphate = syn-halima-5,13E-dienyl diphosphate
   enzyme: halimadienyl-diphosphate synthase (EC 5.5.1.16)
   note: natural substrates
   ids: BRENDA BS444334
28. 2,4-dichloro-cis,cis-muconate = 2-chlorodienelactone
   enzyme: Chloromuconate cycloisomerase (EC 5.5.1.7)
   note: natural substrates
   ids: BRENDA BS444140
29. plastoquinol = plastoquinol
   enzyme: tocopherol cyclase (EC 5.5.1.24)
   note: natural substrates
   ids: BRENDA BS427506
30. 3,6-anhydro-alpha-L-galactonate = 2-dehydro-3-deoxy-D-galactonate
   enzyme: 3,6-anhydro-L-galactonate cycloisomerase (EC 5.5.1.25)
   note: natural substrates
   ids: BRENDA BS429147
31. 8-oxocitronellyl enol = (+)-cis,trans-nepetalactol
   enzyme: (+)-cis,trans-nepetalactol synthase (EC 5.5.1.34)
   note: natural substrates
   ids: BRENDA BS448400
32. D-galactarolactone = 3-deoxy-2-dehydro-L-threo-hexarate
   enzyme: D-galactarolactone cycloisomerase (EC 5.5.1.27)
   note: natural substrates
   ids: BRENDA BS432752
33. gamma-carotene = alpha-carotene
   enzyme: lycopene epsilon-cyclase (EC 5.5.1.18)
   note: natural substrates
   ids: BRENDA BS427447
34. 2,3-dimethyl-5-phytyl-1,4-benzoquinone = gamma-tocopherol
   enzyme: tocopherol cyclase (EC 5.5.1.24)
   note: natural substrates
   ids: BRENDA BS444138
35. lycopene = delta-carotene + beta-carotene + alpha-carotene + epsilon-carotene
   enzyme: lycopene epsilon-cyclase (EC 5.5.1.18)
   note: natural substrates
   ids: BRENDA BS427476
36. lycopene = alpha-carotene + beta-carotene
   enzyme: lycopene beta-cyclase (EC 5.5.1.19)
   note: natural substrates
   ids: BRENDA BS444362
37. lycopene = gamma-carotene + beta-carotene
   enzyme: lycopene beta-cyclase (EC 5.5.1.19)
   note: natural substrates
   ids: BRENDA BS444363
38. D-glucarolactone = 3-deoxy-2-dehydro-L-threo-hexarate
   enzyme: D-galactarolactone cycloisomerase (EC 5.5.1.27)
   note: natural substrates
   ids: BRENDA BS432753
39. 2-methyl-6-phytyl-1,4-benzoquinone = delta-tocopherol
   enzyme: tocopherol cyclase (EC 5.5.1.24)
   note: natural substrates
   ids: BRENDA BS444149
40. D-glucose 6-phosphate = 1D-inositol 3-phosphate
   enzyme: inositol-3-phosphate synthase (EC 5.5.1.4)
   note: natural substrates
   ids: BRENDA BS368807